Automatic matches of the figure's words to Homo sapiens gene names (unchecked): DDHD1, COCH, DAGLA, GPR55
Automatic matches of the figure's words to Mus musculus gene names (unchecked): Ddhd1, Coch, Och, Dagla, mn, Gpr55

Caption: Role of GDE3 in 2-AG synthesis and as a switch between GPR55 and the cannabinoid receptor. A, the three major phosphoinositides, phosphatidylinositol (PI), PI 4-phosphate (PIP), and PI-bisphosphate are in permanent interconversion through four steps of phosphorylation-dephosphorylation. The canonical pathway of 2-AG synthesis involves PIP2 cleavage by PLCβ, followed by removal of stearic acid from the sn-1 position of diacylglycerol (DAG) by DAG lipase α (DAGLα). The alternative pathway requires PI hydrolysis by a phospholipase A1 (PLA1), either DDHD1 for an intracellular reaction or an extracellular lipase. GDE3 then produces 2-AG from the 2-arachidonoyl LPI species. B, as shown by data from , GDE3 is able to convert GPR55 signaling evoked by LPI into CB2 activation by 2-AG. The three proteins are not represented in the same membrane because the depicted exchanges might involve membranes from the same or from neighboring cells. Although not shown in this study, CB1 could also be emphasized in the switching event.
Paper: Glycerophosphodiesterase 3 (GDE3) is a lysophosphatidylinositol-specific ectophospholipase C acting as an endocannabinoid signaling switch. Fabienne Briand-Mésange, et al. J Biol Chem. 2020 Nov 13;295(46):15767-15781. PMC7667972, F9
Pathway figure: Glycerophosphodiesterase 3 (GDE3) is a lysophosphatidylinositol-specific ectophospholipase C acting as an endocannabinoid signaling switch
